Sik2 (salt inducible kinase 2)
Mus musculus, PhosphoSitePlus regulatory sites

Protein type: EC 2.7.11.1; KINASE; Kinase, protein; Protein kinase, CAMK; Protein kinase, Ser/Thr (non-receptor)
UniProt: Q8CFH6

Modified sites with a known effect (3):
- S343 phosphorylation: RLKSHRSsFPVEQRL | function: enzymatic activity, inhibited | process: transcription, induced | PMID 23241891
- S358 phosphorylation: DGRQRRPsTIAEQTV | function: enzymatic activity, induced | PMID 17805301
- S587 phosphorylation: FREGRRAsDTSLTQG | function: molecular association, regulation | process: signaling pathway regulation | protein binding: 14-3-3 beta (induced) | note: PKA-SIK signaling for the regulation of sleep need | PMID 32457359
